Left side:
- a 2'-deoxyadenosine in DNA: GENERIC:12418; reactive part dAMP residue (CHEBI:90615)
- acetyl-CoA [acetyl-CoA(4−)]: CHEBI:57288; formula C23H34N7O17P3S, charge -4; SMILES CC(=O)SCCNC(=O)CCNC(=O)[C@H](O)C(C)(C)COP(=O)([O-])OP(=O)([O-])OC[C@H]1O[C@@H](n2cnc3c(N)ncnc32)[C@H](O)[C@@H]1OP(=O)([O-])[O-]
- AH2 [hydrogen donor]: CHEBI:17499; formula H2R, charge 0; SMILES [H]*[H]
- NH4(+) [ammonium]: CHEBI:28938; formula H4N, charge 1; SMILES [NH4+]
- O2 [dioxygen]: CHEBI:15379; formula O2, charge 0; SMILES O=O
Right side:
- a N(6)-methylcarbamoyl-2'-deoxyadenosine in DNA: GENERIC:16940; reactive part N(6)-methylcarbamoyl-2'-deoxyadenosine 5'-monophosphate residue (CHEBI:166827)
- A [hydrogen acceptor]: CHEBI:13193; formula R, charge 0; SMILES *
- CoA [coenzyme A(4−)]: CHEBI:57287; formula C21H32N7O16P3S, charge -4; SMILES CC(C)(COP(=O)([O-])OP(=O)([O-])OC[C@H]1O[C@@H](n2cnc3c(N)ncnc32)[C@H](O)[C@@H]1OP(=O)([O-])[O-])[C@@H](O)C(=O)NCCC(=O)NCCS
- H(+) [hydron]: CHEBI:15378; formula H, charge 1; SMILES [H+]
- 2 x H2O [water]: CHEBI:15377; formula H2O, charge 0; SMILES O
Reaction SMILES (left to right): *O[C@H]1C[C@H](N2C=NC3=C2N=CN=C3N)O[C@@H]1COP(*)(=O)[O-].CC(=O)SCCNC(=O)CCNC(=O)[C@H](O)C(C)(C)COP(=O)([O-])OP(=O)([O-])OC[C@H]1O[C@@H](N2C=NC3=C2N=CN=C3N)[C@H](O)[C@@H]1OP(=O)([O-])[O-].[H]*[H].[H][N+]([H])([H])[H].O=O>>*O[C@H]1C[C@H](N2C=NC3=C2N=CN=C3NCC(N)=O)O[C@@H]1COP(*)(=O)[O-].*.CC(C)(COP(=O)([O-])OP(=O)([O-])OC[C@H]1O[C@@H](N2C=NC3=C2N=CN=C3N)[C@H](O)[C@@H]1OP(=O)([O-])[O-])[C@@H](O)C(=O)NCCC(=O)NCCS.[H]O[H].[H]O[H].[H+]
Status: approved, chemically balanced.

Literature: PMID:32369169

These participants make up RHEA:65948: a 2'-deoxyadenosine in DNA + acetyl-CoA + AH2 + NH4(+) + O2 = a N(6)-methylcarbamoyl-2'-deoxyadenosine in DNA + A + CoA + 2 H2O + H(+)
Comment: The precise donor of the ammonium donor is not known. Likewise, the need for O2>/smallsub> has not been experimentally verified.
